Organism: Escherichia coli K-12 MG1655
General function: Involved in iron-sulfur cluster assembly
Specific function: The sufBCD complex acts synergistically with sufE to stimulate the cysteine desulfurase activity of sufS. The sufBCD complex contributes to the assembly or repair of oxygen-labile iron-sulfur clusters under oxidative stress. May facilitate iron uptake from extracellular iron chelators under iron limitation. Required for the stability of the fhuF protein

## Reactions
[2Fe-1S] desulfurated iron-sulfur cluster + Adenosine triphosphate + Water + SufBCD scaffold complex + SufSE with bound sulfur => ADP + 5 Hydrogen ion + Phosphate + SufBCD with bound [2Fe-2S] cluster + SufSE sulfur acceptor complex
FADH2 + 2 Hydrogen ion + SufBCD with two bound [2Fe-2S] clusters => FAD + SufBCD with bound [4Fe-4S] cluster
4 Hydrogen ion + SufBCD with bound [2Fe-2S] cluster => [2Fe-2S] iron-sulfur cluster + SufBCD scaffold complex
4 Hydrogen ion + SufBCD with bound [4Fe-4S] cluster => [4Fe-4S] iron-sulfur cluster + SufBCD scaffold complex
Adenosine triphosphate + FADH2 + 2 Iron + Water + SufBCD scaffold complex + 2 SufSE with bound sulfur => ADP + FAD + 7 Hydrogen ion + Phosphate + SufBCD with bound [2Fe-2S] cluster + 2 SufSE sulfur acceptor complex
Adenosine triphosphate + FADH2 + 2 Iron + Water + SufBCD with bound [2Fe-2S] cluster + 2 SufSE with bound sulfur => ADP + FAD + 7 Hydrogen ion + Phosphate + SufBCD with two bound [2Fe-2S] clusters + 2 SufSE sulfur acceptor complex

## Metabolites
Adenosine triphosphate; ADP; FAD; FADH2; Hydrogen ion; Iron; Phosphate; Water

## Gene Ontology
Function: binding; protein binding
Process: biosynthetic process; cellular biosynthetic process; cofactor biosynthetic process; iron-sulfur cluster assembly; metabolic process; metallo-sulfur cluster assembly

## References
PMID 9097039, PMID 16021622, PMID 9278503, PMID 16738553, PMID 12941942, PMID 10322040

Protein: FeS cluster assembly protein sufD (sufD, b1681, UniProt P77689)